# Permethrin
Organism: Homo sapiens

Receptors in cell-cell communication lists:
1. ABCG2 (Broad substrate specificity ATP-binding cassette transporter ABCG2): listed by MetaLinksDB; metabolite inhibition; score 700
2. AR (Androgen receptor): listed by MetaLinksDB; metabolite inhibition; score 722
3. ERBB2 (Receptor tyrosine-protein kinase erbB-2): listed by MetaLinksDB; metabolite activation; score 700
4. ESR1 (Estrogen receptor): listed by MetaLinksDB; metabolite activation; score 700
5. NR1I2 (Nuclear receptor subfamily 1 group I member 2): listed by MetaLinksDB; metabolite activation; score 727
6. NR1I3 (Nuclear receptor subfamily 1 group I member 3): listed by MetaLinksDB; metabolite activation; score 725
7. SCN1A (Sodium channel protein type 1 subunit alpha): listed by MetaLinksDB; metabolite inhibition; score 821